nitroreductase / dihydropteridine reductase
KEGG ortholog K10679
Symbol: nfnB, nfsB
EC: 1.-.-.-, 1.5.1.34

[Reactions catalysed]
- Trinitrotoluene + 2 NADPH + 2 H+ <=> 4-Hydroxylamino-2,6-dinitrotoluene + 2 NADP+ + H2O (R08014)
- Trinitrotoluene + 2 NADH + 2 H+ <=> 4-Hydroxylamino-2,6-dinitrotoluene + 2 NAD+ + H2O (R08017)
- Trinitrotoluene + 2 NADH + 2 H+ <=> 2-Hydroxylamino-4,6-dinitrotoluene + 2 NAD+ + H2O (R08042)

[Pathways]
- Nitrotoluene degradation (map00633)
- Microbial metabolism in diverse environments (map01120)

[Functional classification]
- Enzymes > 1. Oxidoreductases > 1.5  Acting on the CH-NH group of donors > 1.5.1  With NAD+ or NADP+ as acceptor > 1.5.1.34  6,7-dihydropteridine reductase

[Genes in model organisms]
- Escherichia coli K-12 MG1655: nfsB

[Cross-references]
- COG: COG0778
- GO: 0004155

[References]
- Vasudevan SG et al. Dihydropteridine reductase from Escherichia coli. Biochem J 255:581-8 (1988) PMID:3060113
